sibutramine
organism not stated, Comparative Toxicogenomics Database, MeSH C058254

Sibutramine results in increased expression of protein:
- ADIPOQ (PMID 20415685)

Interactions in context:
- CYP2B6 protein results in increased metabolism of sibutramine (PMID 24038852)
- CYP3A4 protein results in increased metabolism of sibutramine (PMID 10492502)
